A drug group

Class
  Metabolizing enzyme substrate
  DG02980  CYP4F2 substrate

Name of this drug group: Zilucoplan
KEGG drug group DG03224

Members
  D12357  Zilucoplan (USAN/INN)
  D12356  Zilucoplan sodium (JAN)  <JP/US>

Comment
  ATC code: L04AJ06
